EC 2.3.3.13: 2-isopropylmalate synthase (BRENDA) (part 1 of 3)
Synonyms: 2-isopropylmalate synthase 1, chloroplastic, 2-isopropylmalate synthase 2, chloroplastic, 3-hydroxy-4-methyl-3-carboxy-pentanoate 2-oxo-3-methyl-butanoate lyase (CoA-acetylating), 3-hydroxy-4-methyl-3-carboxyvalerate 2-oxo-3-methyl-butyrate lyase (CoA-acetylating), alpha-IPM synthase, Alpha-IPM synthetase, alpha-IPMS, alpha-IPMS-14CR, alpha-IPMS-2CR, Alpha-isopropylmalate synthase, alpha-isopropylmalate synthase I, alpha-isopropylmalate synthase II, alpha-isopropylmalate synthetase, alpha-isopropylmalic synthetase, BatIMS, EC 4.1.3.12, IPM synthase, IPM-synthase, IPMS, IPMS1, IPMS2, IPMS3, isopropylmalate synthase, isopropylmalate synthetase, LEU4, LEU9, leuA, Mj1195, MtalphaIPMS, MtIPMS, NmeIPMS, synthase, 2-isopropylmalate, synthase, alpha-isopropylmalate
BRENDA pathways: acetate fermentation; acetyl CoA biosynthesis; isoleucine metabolism; leucine metabolism
KEGG pathways: Biosynthesis of secondary metabolites; C5-Branched dibasic acid metabolism; Pyruvate metabolism; Valine, leucine and isoleucine biosynthesis
MetaCyc pathways: 2-oxobutanoate degradation II; 3-methylbutanol biosynthesis (engineered); L-isoleucine biosynthesis II; L-leucine biosynthesis; gamma-butyrobetaine degradation I

Bode, R.; Birnbaum, D. Some properties of the leucine-biosynthesizing enzymes from Candida maltosa (1991), J. Basic Microbiol., 31, 21-26.
Organisms: Candida maltosa
Natural substrates and products: 2-oxo-3-methylbutanoate + acetyl-CoA + H2O -> ?
Substrates and products: 2-oxo-3-methylbutanoate + acetyl-CoA + H2O -> 3-hydroxy-4-methyl-3-carboxypentanoate + CoA; 2-oxo-butanoate + acetyl-CoA + H2O -> 2-ethyl-2-hydroxysuccinic acid + CoA; pyruvate + acetyl-CoA + H2O -> 2-hydroxy-2-methylsuccinic acid + CoA
Metals and ions: K+ (strongly dependent on the presence of monovalent cations, K+ is most effective); K+ (Km: 80 mM, inhibitory at higher concentrations); Li+ (can partially replace K+ in activation); Rb+ (can partially replace Rb+ in activation)
Inhibitors (-): Cd2+; Cu2+; Hg2+; K+ (at high concentrations, stimulation at lower concentrations); leucine (competitive with respect to 2-oxo-3-methylbutanoate, non-competitive with respect to acetyl-CoA); Zn2+
Ki: 0.81 mM for leucine (competitive, with respect to 2-oxo-3-methylbutanoate); 1.3 mM for leucine (non-competitive, with respect to acetyl-CoA); 230 mM for K+ (at high concentration)
KM: 0.064 mM for acetyl-CoA; 0.57 mM for 2-oxo-3-methylbutanoate
pH optimum: 7.5-8.8

Beltzer, J.P.; Morris, S.R.; Kohlhaw, G.B. Yeast LEU4 encodes mitochondrial and nonmitochondrial forms of alpha-isopropylmalate synthase (1988), J. Biol. Chem., 263, 368-374.
Organisms: Saccharomyces cerevisiae
Protein: the Leu4 gene encodes 2 forms: a short cytoplasmic form and a long form that is targeted to the mitochondria
Natural substrates and products: 2-oxo-3-methylbutanoate + acetyl-CoA + H2O -> ? (the cytoplasmic form is involved in Leu biosynthesis)
Substrates and products: 2-oxo-3-methylbutanoate + acetyl-CoA + H2O -> 3-hydroxy-4-methyl-3-carboxypentanoate + CoA (product: i.e. alpha-isopropylmalate)
Inhibitors (-): leucine
Ki: 0.4 mM for leucine
Localisation: cytoplasm (the Leu4 gene encodes 2 forms: a short cytoplasmic form and a long form that is targeted to the mitochondria); mitochondrion (the Leu4 gene encodes 2 forms: a short cytoplasmic form and a long form that is targeted to the mitochondria)
Subunits: dimer (2 * 65000, cytoplasmic enzyme)
Molecular weight: 65000 Da (2 * 65000, cytoplasmic enzyme); 130000 Da (cytoplasmic form, gel filtration)
Cloning: construction of a Leu4'-'lacZ fusion. The Leu4 gene encodes 2 forms: a short cytoplasmic form and a long form that is targeted to the mitochondria

Wiegel, J. Leucine biosynthesis in Alcaligenes eutrophus H16: influence of amino acid additions on the formation of active alpha-isopropylmalate synthase and alpha-acetohydroxy acid synthase (1985), Arch. Microbiol., 142, 194-199.
Organisms: Cupriavidus necator, Cupriavidus necator H 16
Natural substrates and products: 2-oxo-3-methylbutanoate + acetyl-CoA + H2O -> ? (the enzyme is regulated by the level of Leu) [Cupriavidus necator, Cupriavidus necator H 16]; 2-oxo-3-methylbutanoate + acetyl-CoA + H2O -> ? (involved in Leu biosynthesis) [Cupriavidus necator, Cupriavidus necator H 16]
Substrates and products: 2-oxo-3-methylbutanoate + acetyl-CoA + H2O -> 3-hydroxy-4-methyl-3-carboxypentanoate + CoA [Cupriavidus necator, Cupriavidus necator H 16]
Activators (+): the addition of 5 mM valine plus isoleucine with and without 5 mM threonine caused a 4-6.6fold increase in the formation of active enzyme [Cupriavidus necator]
Localisation: soluble [Cupriavidus necator]
Source tissue: culture condition:acetate-grown cell (unusually high specific activity of enzyme) [Cupriavidus necator]

Allison, M.J.; Baetz, A.L.; Wiegel, J. Alternative pathways for biosynthesis of leucine and other amino acids in Bacteroides ruminicola and Bacteroides fragilis (1984), Appl. Environ. Microbiol., 48, 1111-1117.
Organisms: Bacteroides fragilis, Prevotella ruminicola, Prevotella ruminicola 23
Protein: ATCC 23745 [Bacteroides fragilis]
Natural substrates and products: 2-oxo-3-methylbutanoate + acetyl-CoA + H2O -> ? (involved in Leu biosynthesis) [Bacteroides fragilis, Prevotella ruminicola, Prevotella ruminicola 23]
Substrates and products: 2-oxo-3-methylbutanoate + acetyl-CoA + H2O -> 3-hydroxy-4-methyl-3-carboxypentanoate + CoA [Bacteroides fragilis, Prevotella ruminicola, Prevotella ruminicola 23]
Inhibitors (-): Isovalerate (moderate) [Prevotella ruminicola]; leucine [Bacteroides fragilis]; leucine (strong) [Prevotella ruminicola]

Honda, H.; Kato, C.; Kudo, T.; Horikoshi, K. Cloning of leucine genes of alkalophilic Bacillus No. 221 in E. coli and B. subtilis (1984), J. Biochem., 95, 1485-1490.
Organisms: Bacillus sp. (in: Bacteria), Bacillus sp. (in: Bacteria) No. 221
Protein: No. 221 [Bacillus sp. (in: Bacteria), Bacillus sp. (in: Bacteria) No. 221]
Substrates and products: 2-oxo-3-methylbutanoate + acetyl-CoA + H2O -> 3-hydroxy-4-methyl-3-carboxypentanoate + CoA [Bacillus sp. (in: Bacteria), Bacillus sp. (in: Bacteria) No. 221]
Cloning: expression in Escherichia coli and Bacillus subtilis [Bacillus sp. (in: Bacteria)]

Hampsey, D.M.; Lewin, A.S.; Kohlhaw, G.B. Submitochondrial localization, cell-free synthesis, and mitochondrial import of 2-isopropylmalate synthase of yeast (1983), Proc. Natl. Acad. Sci. USA, 80, 1270-1274.
Organisms: Saccharomyces cerevisiae, Saccharomyces cerevisiae D273-10B
Protein: and strain S288c [Saccharomyces cerevisiae, Saccharomyces cerevisiae D273-10B]
Substrates and products: 2-oxo-3-methylbutanoate + acetyl-CoA + H2O -> 3-hydroxy-4-methyl-3-carboxypentanoate + CoA (product: i.e. alpha-isopropylmalate) [Saccharomyces cerevisiae, Saccharomyces cerevisiae D273-10B]
Localisation: mitochondrion (large enzyme form, matrix) [Saccharomyces cerevisiae]

Wiegel, J. alpha-Isopropylmalate synthase as a marker for the leucine biosynthetic pathway in several clostridia and in Bacteroides fragilis (1981), Arch. Microbiol., 130, 385-390.
Organisms: Bacteroides fragilis, Clostridium formicaceticum, Clostridium kluyveri, Clostridium pasteurianum, Moorella thermoacetica
Natural substrates and products: 2-oxo-3-methylbutanoate + acetyl-CoA + H2O -> ? (repression by Leu) [Moorella thermoacetica]; 2-oxo-3-methylbutanoate + acetyl-CoA + H2O -> ? (involved in Leu biosynthesis) [Moorella thermoacetica, Bacteroides fragilis]
Substrates and products: 2-oxo-3-methylbutanoate + acetyl-CoA + H2O -> 3-hydroxy-4-methyl-3-carboxypentanoate + CoA [Moorella thermoacetica, Bacteroides fragilis, Clostridium pasteurianum, Clostridium kluyveri, Clostridium formicaceticum]
Metals and ions: enzyme contains a metal ion [Clostridium pasteurianum]
Inhibitors (-): 2-Oxo-isohexanoate (1 mM) [Bacteroides fragilis, Clostridium formicaceticum, Clostridium kluyveri, Clostridium pasteurianum, Moorella thermoacetica]; EDTA (time-dependent inactivation is not reversible by intensive dialysis) [Clostridium pasteurianum]; leucine [Bacteroides fragilis, Clostridium formicaceticum, Clostridium pasteurianum, Moorella thermoacetica]
Specific activity: 0.0019 µmol/min/mg [Clostridium pasteurianum]; 0.0024 µmol/min/mg [Clostridium formicaceticum]; 0.0086 µmol/min/mg [Bacteroides fragilis]; 0.0089 µmol/min/mg [Moorella thermoacetica]; 1.413 µmol/min/mg [Clostridium pasteurianum]
pH optimum: 8 [Bacteroides fragilis]; 8.5 [Clostridium pasteurianum, Clostridium kluyveri]; 8.8 [Moorella thermoacetica, Clostridium formicaceticum]
Temperature optimum: 37-40 °C [Clostridium pasteurianum]; 46 °C [Moorella thermoacetica, Clostridium formicaceticum]
Storage: -18°C, 50 mM potassium phosphate, pH 7.2, loss of activity after 3 months [Clostridium pasteurianum]; 0°C, more than 80% loss of activity after 2 d [Clostridium pasteurianum]; 22°C, in presence of 0.05% sodium azide, 8% loss of activity after 3 months [Clostridium pasteurianum]
Purification: partial [Clostridium pasteurianum]

Hampsey, D.M.; Kohlhaw, G.B. Inactivation of yeast alpha-isopropylmalate synthase by CoA. Antagonism between CoA and adenylates and the mechanism of CoA inactivation (1981), J. Biol. Chem., 256, 3791-3796.
Organisms: Saccharomyces cerevisiae, Saccharomyces cerevisiae SK101
Natural substrates and products: 2-oxo-3-methylbutanoate + acetyl-CoA + H2O -> ? (first enzyme in biosynthesis of L-Leu) [Saccharomyces cerevisiae, Saccharomyces cerevisiae SK101]
Substrates and products: 2-oxo-3-methylbutanoate + acetyl-CoA + H2O -> 3-hydroxy-4-methyl-3-carboxypentanoate + CoA (product: i.e. alpha-isopropylmalate) [Saccharomyces cerevisiae, Saccharomyces cerevisiae SK101]
Inhibitors (-): CoA (in presence of Zn2+, protection by high concentrations of ATP, and to a much lesser extent, ADP, by a high adenylate charge, by chelators, and by 3'-dephospho-CoA) [Saccharomyces cerevisiae]

Roeder, P.R.; Kohlhaw, G.B. alpha-Isopropylmalate synthase from yeast. A zinc metalloenzyme (1980), Biochim. Biophys. Acta, 613, 482-487.
Organisms: Saccharomyces cerevisiae
Substrates and products: 2-oxo-3-methylbutanoate + acetyl-CoA + H2O -> 3-hydroxy-4-methyl-3-carboxypentanoate + CoA (product: i.e. alpha-isopropylmalate)
Metals and ions: Zinc (contains approximately 4 gatoms of zinc per dimer of 130000 Da)
Inhibitors (-): EDTA (dialysis at an initial concentration of 50 mM reduces the zinc content by more than 80%, complete loss of activity, restored by addition of Zn2+, Mn2+, Fe2+, Co2+, or Cd2+); leucine
Ki: for leucine (Ki with and without Zn2+ or Mn2+)
KM: Km of enzyme with and without Zn2+ or Mn2+

Wiegel, J. Mn++-specific reactivation of EDTA inactivated alpha-isopropylmalate synthase from Alcaligenes eutrophus H 16 (1978), Biochem. Biophys. Res. Commun., 82, 907-912.
Organisms: Cupriavidus necator, Cupriavidus necator H 16
Substrates and products: 2-oxo-3-methylbutanoate + acetyl-CoA + H2O -> 3-hydroxy-4-methyl-3-carboxypentanoate + CoA [Cupriavidus necator, Cupriavidus necator H 16]
Metals and ions: enzyme contains a metal ion [Cupriavidus necator]
Inhibitors (-): EDTA (Mn2+ plus dithiothreitol restores activity, 2-oxo-3-methylbutanoate prevents inactivation) [Cupriavidus necator]

Wiegel, J.; Schlegel, H.G. alpha-Isopropylmalate synthase from Alcaligenes eutrophus H 16 I. Purification and general properties (1977), Arch. Microbiol., 112, 239-246.
Organisms: Cupriavidus necator, Cupriavidus necator H 16
Protein: Val-Ile double auxotrophic mutant of strain H 16 [Cupriavidus necator]
Natural substrates and products: 2-oxo-3-methylbutanoate + acetyl-CoA + H2O -> ? (first enzyme in biosynthesis of L-Leu) [Cupriavidus necator, Cupriavidus necator H 16]
Substrates and products: 2-oxo-3-methylbutanoate + acetyl-CoA + H2O -> 3-hydroxy-4-methyl-3-carboxypentanoate + CoA [Cupriavidus necator, Cupriavidus necator H 16]
Metals and ions: Mn2+ (1 mM, 25% activation) [Cupriavidus necator]
Inhibitors (-): K2SO4 (250 mM K2SO4, pH 7.5, 20% inhibition) [Cupriavidus necator]; KCl (400 mM KCl, pH 8.2, 20% inhibition) [Cupriavidus necator]
Specific activity: 12.05 µmol/min/mg [Cupriavidus necator]
Source tissue: highest specific activity in cells harvested in the late exponential phase [Cupriavidus necator]
Molecular weight: 100000 Da (in presence of Leu, gel filtration) [Cupriavidus necator]; 114500 Da (in absence of Leu, gel filtration) [Cupriavidus necator]
pH optimum: 8-8.5 (Tris-HCl buffer) [Cupriavidus necator]; 8.2 (phosphate buffer) [Cupriavidus necator]
Temperature optimum: 44 °C [Cupriavidus necator]
pH stability: 7 (3 h, about 15% of maximal activity) [Cupriavidus necator]; 7.2-8.2 (3 h, stable) [Cupriavidus necator]; 9 (3 h, about 50% loss of activity) [Cupriavidus necator]; 9.5 (3 h, about 30% of maximal activity) [Cupriavidus necator]
Thermal stability: cold lability can be overcome by stabilizing the enzyme by buffer of increased ionic strength [Cupriavidus necator]; stabilization at low temperature with KCl [Cupriavidus necator]; 60 °C (5 min, in absence of substrates irreversible denaturation) [Cupriavidus necator]; 65 °C (5 min, in presence of 2-oxo-3-methylbutanoate and acetyl-CoA, stable) [Cupriavidus necator]
Storage: 30°C, pH 7.5, stable for more than 10 days [Cupriavidus necator]; freezing at -20°C and thawing, about 10% loss of activity. Storage at -20°C, 100 mM potassium phosphate, 0.2 mM 2-oxo-3-methylbutanoate, pH 7.5 or pH 8.0, no further loss of activity after 5 months [Cupriavidus necator]
Renaturation: irreversible denaturation after 5 min at 60°C [Cupriavidus necator]

Wiegel, J.; Schlegel, H.G. alpha-Isopropylmalate synthase from Alcaligenes eutrophus H 16. II. Substrate specificity and kinetics (1977), Arch. Microbiol., 112, 247-254.
Organisms: Cupriavidus necator, Cupriavidus necator H 16
Substrates and products: 2-oxo-3-methylbutanoate + acetyl-CoA + H2O -> 3-hydroxy-4-methyl-3-carboxypentanoate + CoA [Cupriavidus necator, Cupriavidus necator H 16]; 2-oxo-3-methylbutanoate + butanoyl-CoA + H2O -> 3-ethyl-2-hydroxy-2-isopropylsuccinic acid + CoA [Cupriavidus necator]; 2-oxo-3-methylbutanoate + malonyl-CoA + H2O -> 2-hydroxy-3-metylbutane-11,2-tricarboxyl acid + CoA [Cupriavidus necator]; 2-oxo-3-methylbutanoate + propanoyl-CoA + H2O -> 2-hydroxy-2-isopropyl-3-methylsuccinic acid + CoA [Cupriavidus necator, Cupriavidus necator H 16]; 2-oxo-3-methylbutanoate + valeryl-CoA + H2O -> 2-hydroxy-2-isopropyl-3-propylsuccinic acid + CoA [Cupriavidus necator]; 2-oxo-3-methylbutanoyl-methylester + H2O -> 3-hydroxy-3-(methoxycarbonyl)-4-methylpentanoic acid + CoA [Cupriavidus necator]; 2-oxo-butanoate + acetyl-CoA + H2O -> 2-ethyl-2-hydroxysuccinic acid + CoA [Cupriavidus necator, Cupriavidus necator H 16]; 2-oxo-n-pentanoate + acetyl-CoA + H2O -> 2-hydroxy-2-propylsuccinic acid + CoA [Cupriavidus necator, Cupriavidus necator H 16]; pyruvate + acetyl-CoA + H2O -> 2-hydroxy-2-methylsuccinic acid + CoA [Cupriavidus necator, Cupriavidus necator H 16]
Inhibitors (-): 2-Oxo-isohexanoate [Cupriavidus necator]; CoA (competitive against both 2-oxo-3-methylbutanoate and acetyl-CoA) [Cupriavidus necator]; isopropylmalate (competitive against both 2-oxo-3-methylbutanoate and acetyl-CoA) [Cupriavidus necator]; leucine (L-Leu) [Cupriavidus necator]
Ki: 0.5 mM for isopropylmalate (with respect to 2-oxo-3-methylbutanoate at a substrate concentration of 0.07 mM acetyl-CoA) [Cupriavidus necator]; 0.9 mM for isopropylmalate (with respect to acetyl-CoA at a substrate concentration of 0.375 mM 2-oxo-3-methylbutanoate) [Cupriavidus necator]; 4 mM for isopropylmalate (with respect to acetyl-CoA at a substrate concentration of 0.75 mM 2-oxo-3-methylbutanoate) [Cupriavidus necator]
KM: 0.06 mM for 2-oxo-3-methylbutanoate (with acetyl-CoA as cosubstrate) [Cupriavidus necator]; 0.075 mM for acetyl-CoA [Cupriavidus necator]; 0.1 mM for propanoyl-CoA [Cupriavidus necator]; 0.4 mM for butanoyl-CoA [Cupriavidus necator]; 0.4 mM for 2-oxo-n-pentanoate (with acetyl-CoA as cosubstrate) [Cupriavidus necator]; 0.5 mM for malonyl-CoA [Cupriavidus necator]; 0.9 mM for pentanoyl-CoA [Cupriavidus necator]; 1.8 mM for 2-oxobutanoate (with acetyl-CoA as cosubstrate) [Cupriavidus necator]; 5 mM for 2-oxo-3-methylbutanoyl-methylester (with acetyl-CoA as cosubstrate) [Cupriavidus necator]; 10 mM for pyruvate (with acetyl-CoA as cosubstrate) [Cupriavidus necator]

Wiegel, J.; Schlegel, H.G. alpha-Isopropylmalate synthase from Alcaligenes eutrophus H 16. III. Endproduct inhibition and its relief by valine and isoleucine (1977), Arch. Microbiol., 114, 203-210.
Organisms: Cupriavidus necator
Substrates and products: 2-oxo-3-methylbutanoate + acetyl-CoA + H2O -> 3-hydroxy-4-methyl-3-carboxypentanoate + CoA
Inhibitors (-): 2-Oxo-isohexanoate; leucine (at low concentrations of Leu the inhibition mechanism is of the competitive type with respect to substrate acetyl-CoA and of the non-competitive type with respect to 2-oxo-3-methylbutanoate; L-Leu)
Ki: 0.001 mM for leucine (pH 7.35, acetyl-CoA varied); 0.002 mM for leucine (pH 7.6, acetyl-CoA varied); 0.0025 mM for leucine (pH 8.1, acetyl-CoA varied); 0.1 mM for leucine (pH 7.6, 2-oxo-3-methylbutanoate varied); 0.1 mM for 2-Oxo-isohexanoate (with respect to 2-oxo-3-methylbutanoate); 0.2 mM for leucine (pH 8.1, 2-oxo-3-methylbutanoate varied); 0.2 mM for 2-Oxo-isohexanoate (with respect to acetyl-CoA)
pH optimum: 8.5
Temperature optimum: 44 °C (pH: 7.5, temperature optimum increased to 45°C in the presence of 2 mM valine and to 48°C in the presence of leucine)

Tracy, J.W.; Kohlhaw, G.B. Evidence for two distinct CoA binding sites on yeast alpha-isopropylmalate synthase (1977), J. Biol. Chem., 252, 4085-4091.
Organisms: Saccharomyces cerevisiae
Substrates and products: 2-oxo-3-methylbutanoate + acetyl-CoA + H2O -> 3-hydroxy-4-methyl-3-carboxypentanoate + CoA (product: i.e. alpha-isopropylmalate)
Inhibitors (-): CoA (two distinct CoA sites on each enzyme subunit: the first site interacts with CoA an desulfo-CoA, the second site is absolutely specific for CoA. Binding of CoA to this site occurs only when Zn2+ is present, is independent of the specific activity of the enzyme and does not eliminate CoA binding at the product site; Zn2+-dependent reversible inactivation); desulfo-CoA
Ki: 0.07 mM for CoA (with respect to acetyl-CoA); 0.09 mM for desulfo-CoA (with respect to acetyl-CoA)
Specific activity: 7.1 µmol/min/mg
Subunits: x * 65000, equilibrium sedimentation under denaturing conditions; dimer (2 * 67000, SDS-PAGE)
Molecular weight: 65000 Da (x * 65000, equilibrium sedimentation under denaturing conditions); 67000 Da (2 * 67000, SDS-PAGE); 127000 Da (sedimentation equilibrium centrifugation)

Ulm, E.H.; Boehme, R.; Kohlhaw, G. alpha-Isopropylmalate synthase from yeast: purification, kinetic studies and effect of ligands on stability (1972), J. Bacteriol., 110, 1118-1126.
Organisms: Saccharomyces cerevisiae, Saccharomyces cerevisiae 60615
Natural substrates and products: 2-oxo-3-methylbutanoate + acetyl-CoA + H2O -> ? (first enzyme in biosynthesis of L-Leu) [Saccharomyces cerevisiae, Saccharomyces cerevisiae 60615]
Substrates and products: 2-oxo-3-methylbutanoate + acetyl-CoA + H2O -> 3-hydroxy-4-methyl-3-carboxypentanoate + CoA (product: i.e. alpha-isopropylmalate) [Saccharomyces cerevisiae, Saccharomyces cerevisiae 60615]; 2-oxo-butanoate + acetyl-CoA + H2O -> 2-ethyl-2-hydroxysuccinic acid + CoA [Saccharomyces cerevisiae, Saccharomyces cerevisiae 60615]; pyruvate + acetyl-CoA + H2O -> 2-hydroxy-2-methylsuccinic acid + CoA [Saccharomyces cerevisiae, Saccharomyces cerevisiae 60615]
Metals and ions: K+ (required) [Saccharomyces cerevisiae]
Inhibitors (-): 5',5',5'-trifluoroleucine [Saccharomyces cerevisiae]; CoA [Saccharomyces cerevisiae]; D-leucine amide (weak) [Saccharomyces cerevisiae]; L-2-Hydroxyisopentanoate [Saccharomyces cerevisiae]; leucine (both Fe2+ and Co2+ lower the inhibition by Leu; D-Leu, weak; mixed-type inhibition, strongly pH-dependent, Leu concentration necessary for half-maximal inhibition increases about 10fold as the pH increases from 7.5 to 8.5) [Saccharomyces cerevisiae]
KM: 0.009 mM for acetyl-CoA [Saccharomyces cerevisiae]; 0.016 mM for 2-oxo-3-methylbutanoate [Saccharomyces cerevisiae]; 0.57 mM for 2-oxobutanoate [Saccharomyces cerevisiae]
Specific activity: 1.58 µmol/min/mg [Saccharomyces cerevisiae]
Molecular weight: 121000 Da (in absence of Leu, gel filtration) [Saccharomyces cerevisiae]; 137000 Da (in presence of substrate, gel filtration) [Saccharomyces cerevisiae]
pH optimum: 8 [Saccharomyces cerevisiae]
Thermal stability: Leu, and to a lesser extent, 2-oxo-3-methylbutanoate stabilize against heat inactivation, acetyl-CoA accelerates inactivation [Saccharomyces cerevisiae]; 50 °C (pH 6.9, 5 min, 80% loss of activity, 1 mM Leu provides significant but incomplete protection) [Saccharomyces cerevisiae]

Leary, T.R.; Kohlhaw, G.B. alpha-Isopropylmalate synthase from Salmonella typhimurium (1972), J. Biol. Chem., 247, 1089-1095.
Organisms: Salmonella enterica subsp. enterica serovar Typhimurium
Substrates and products: 2-oxo-3-methylbutanoate + acetyl-CoA + H2O -> 3-hydroxy-4-methyl-3-carboxypentanoate + CoA
Subunits: x * 50000, SDS-PAGE, ultracentrifugation of the enzyme denatured in 6 M guanidine hydrochloride and 0.1 M 2-mercaptoethanol
Molecular weight: 50000 Da (x * 50000, SDS-PAGE, ultracentrifugation of the enzyme denatured in 6 M guanidine hydrochloride and 0.1 M 2-mercaptoethanol)

Bartholomew, J.C.; Calvo, J.M. alpha-Isopropylmalate synthase from Salmonella typhimurium. Carboxypeptidase digestion studies of parent and feedback-insensitive enzymes (1971), Biochim. Biophys. Acta, 250, 568-576.
Organisms: Salmonella enterica subsp. enterica serovar Typhimurium
Protein: strain CV-123, and mutant strain CV-241 with a feed-back insensitive enzyme
Substrates and products: 2-oxo-3-methylbutanoate + acetyl-CoA + H2O -> 3-hydroxy-4-methyl-3-carboxypentanoate + CoA
Inhibitors (-): leucine (the enzyme from the mutant strain CV241 is insensitive to feedback inhibition by Leu due to a mutation at the extreme operator-distal end of leuA)
Specific activity: 1.67 µmol/min/mg

Hill, F.; Schlegel, H.G. The alpha-isopropylmalate synthetase of Hydrogenomonas H 16 (1969), Arch. Mikrobiol., 68, 1-17.
Organisms: Hydrogenomonas sp., Hydrogenomonas sp. H16
Natural substrates and products: 2-oxo-3-methylbutanoate + acetyl-CoA + H2O -> ? (first enzyme in biosynthesis of L-Leu) [Hydrogenomonas sp., Hydrogenomonas sp. H16]; 2-oxo-3-methylbutanoate + acetyl-CoA + H2O -> ? (repression by Leu) [Hydrogenomonas sp., Hydrogenomonas sp. H16]
Substrates and products: 2-oxo-3-methylbutanoate + acetyl-CoA + H2O -> 3-hydroxy-4-methyl-3-carboxypentanoate + CoA [Hydrogenomonas sp., Hydrogenomonas sp. H16]
Inhibitors (-): 5',5',5'-trifluoroleucine [Hydrogenomonas sp.]; leucine (non-competitive, sensitivity is maximal at pH 7.2 and negligible at pH 8.4) [Hydrogenomonas sp.]
pH optimum: 8.4 [Hydrogenomonas sp.]

Kohlhaw, G.; Leary, T.R.; Umbarger, H.E. alpha-Isopropylmalate synthase from Salmonella typhimurium. Purification and properties (1969), J. Biol. Chem., 244, 2218-2225.
Organisms: Salmonella enterica subsp. enterica serovar Typhimurium, Salmonella enterica subsp. enterica serovar Typhimurium CV-19
Natural substrates and products: 2-oxo-3-methylbutanoate + acetyl-CoA + H2O -> ? (first enzyme in biosynthesis of L-Leu) [Salmonella enterica subsp. enterica serovar Typhimurium, Salmonella enterica subsp. enterica serovar Typhimurium CV-19]
Substrates and products: 2-oxo-3-methylbutanoate + acetyl-CoA + H2O -> 3-hydroxy-4-methyl-3-carboxypentanoate + CoA [Salmonella enterica subsp. enterica serovar Typhimurium, Salmonella enterica subsp. enterica serovar Typhimurium CV-19]; 2-oxo-butanoate + acetyl-CoA + H2O -> 2-ethyl-2-hydroxysuccinic acid + CoA [Salmonella enterica subsp. enterica serovar Typhimurium, Salmonella enterica subsp. enterica serovar Typhimurium CV-19]; pyruvate + acetyl-CoA + H2O -> 2-hydroxy-2-methylsuccinic acid + CoA [Salmonella enterica subsp. enterica serovar Typhimurium, Salmonella enterica subsp. enterica serovar Typhimurium CV-19]
Inhibitors (-): 2-Oxo-isohexanoate [Salmonella enterica subsp. enterica serovar Typhimurium]; EDTA [Salmonella enterica subsp. enterica serovar Typhimurium]; Hg2+ [Salmonella enterica subsp. enterica serovar Typhimurium]; leucine (end-product inhibition, non-competitive with respect to 2-oxo-3-methylbutanoate and competitive with respect to acetyl-CoA, more sensitive at pH 6.5 than pH 8.5) [Salmonella enterica subsp. enterica serovar Typhimurium]
KM: 0.06 mM for 2-oxo-3-methylbutanoate (with acetyl-CoA as cosubstrate) [Salmonella enterica subsp. enterica serovar Typhimurium]; 0.2 mM for acetyl-CoA [Salmonella enterica subsp. enterica serovar Typhimurium]; 1.1 mM for 2-oxobutanoate [Salmonella enterica subsp. enterica serovar Typhimurium]; 10 mM for pyruvate [Salmonella enterica subsp. enterica serovar Typhimurium]
Specific activity: 14.5 µmol/min/mg [Salmonella enterica subsp. enterica serovar Typhimurium]
pH optimum: 8.5 [Salmonella enterica subsp. enterica serovar Typhimurium]

Webster, R.E.; Gross, S.R. The alpha-isopropylmalate synthetase of Neurospora crassa. I. The kinetics and end product control of alpha-isopropylmalate synthetase function (1965), Biochemistry, 4, 2309-2318.
Organisms: Neurospora crassa
Natural substrates and products: 2-oxo-3-methylbutanoate + acetyl-CoA + H2O -> ? (first enzyme in biosynthesis of L-Leu)
Substrates and products: 2-oxo-3-methylbutanoate + acetyl-CoA + H2O -> 3-hydroxy-4-methyl-3-carboxypentanoate + CoA; 2-oxo-butanoate + acetyl-CoA + H2O -> 2-ethyl-2-hydroxysuccinic acid + CoA; pyruvate + acetyl-CoA + H2O -> 2-hydroxy-2-methylsuccinic acid + CoA
Metals and ions: K+; Li+ (stimulates at low concentrations)
Inhibitors (-): 5',5',5'-trifluoroleucine (reversed by acetyl-CoA); Br- (above 0.02 M); DL-azaleucine (10 mM, at pH 6.5); DL-fluoroleucine (at pH 7.5); F- (above 0.02 M); L-Phe (10 mM, at pH 6.5); L-Val (10 mM, at pH 6.5); leucine (at pH 7.5); Zn2+ (0.1 mM)
KM: 0.01 mM for 2-oxo-3-methylbutanoate; 0.0245 mM for acetyl-CoA (pH 7.5); 0.028 mM for acetyl-CoA (pH 7.0); 0.035 mM for acetyl-CoA (pH 6.6); 2.1 mM for 2-oxo-butanoate; 5.8 mM for pyruvate
pH optimum: 7-8
Thermal stability: thermal stability at pH 6.5 increases as a function of Leu concentration. The protection afforded by Leu is greatest at pH 6.5, less at pH 7.5, and is entirely lost at pH 8.3; 49 °C (7 min, 90% loss of activity in absence of Leu, about 50% loss of activity after 15 min in presence of 0.2 mM Leu)
Storage: -20°C, phosphate leucine buffer, little loss of activity

Teng-Leary, E.; Kohlhaw, G.B. Mechanism of feedback inhibition by leucine. Binding of leucine to wild-type and feedback-resistant alpha-isopropylmalate synthases and its structural consequences (1973), Biochemistry, 12, 2980-2986.
Organisms: Salmonella enterica subsp. enterica serovar Typhimurium
Protein: strain CV-19, and mutant strain CV-241 with a feed-back insensitive enzyme
Substrates and products: 2-oxo-3-methylbutanoate + acetyl-CoA + H2O -> 3-hydroxy-4-methyl-3-carboxypentanoate + CoA
Inhibitors (-): leucine (mechanism of feedback inhibition by Leu, binding of Leu to wild-type and feedback-resistant enzyme and its structural consequences)
Ki: 0.008 mM for leucine (pH 6.8, 0.4 mM acetyl-CoA, 0.1 mM 2-oxo-3-methylbutanoate, wild-type enzyme); 0.022 mM for leucine (pH 6.8, 0.8 mM acetyl-CoA, 4 mM 2-oxo-3-methylbutanoate, wild-type enzyme); 3 mM for leucine (pH 6.8, 0.4 mM acetyl-CoA, 0.1 mM 2-oxo-3-methylbutanoate, feedback-resistent enzyme); 20 mM for leucine (pH 6.8, 0.8 mM acetyl-CoA, 4 mM 2-oxo-3-methylbutanoate, feedback-resistent enzyme)

Yoshikawa, S.; Oguri, I.; Kondo, K.; Fukuzawa, M.; Shimosaka, M.; Okazaki, M. Enhanced formation of isoamyl alcohol in Zygosaccharomyces rouxii due to elimination of feedback inhibition of alpha-isopropylmalate synthase (1995), FEMS Microbiol. Lett., 127, 139-143.
Organisms: Zygosaccharomyces rouxii
Protein: mutant M21-10
Substrates and products: 2-oxo-3-methylbutanoate + acetyl-CoA + H2O -> 3-hydroxy-4-methyl-3-carboxypentanoate + CoA
Inhibitors (-): leucine (enzyme from mutant M21-10 is not inhibited)

Azuma, T.; Nakanishi, T. Enzymatic background for the reversion or stabilization of an L-leucine producing strain of Corynebacterium glutamicum (1988), Agric. Biol. Chem., 52, 1525-1528.
Organisms: Corynebacterium glutamicum
Protein: strain H-1204, strain L-76
Natural substrates and products: 2-oxo-3-methylbutanoate + acetyl-CoA + H2O -> ? (involved in Leu biosynthesis); 2-oxo-3-methylbutanoate + acetyl-CoA + H2O -> ? (key enzyme in biosynthesis of Leu)
Substrates and products: 2-oxo-3-methylbutanoate + acetyl-CoA + H2O -> 3-hydroxy-4-methyl-3-carboxypentanoate + CoA
Inhibitors (-): leucine (enzyme from strain L-76 is not inhibited)

Cavalieri, D.; Casalone, E.; Bendoni, B.; Fia, G.; Polsinelli, M.; Barberio, C. Trifluoroleucine resistance and regulation of alpha-isopropyl malate synthase in Saccharomyces cerevisiae (1999), Mol. Gen. Genet., 261, 152-160.
Organisms: Saccharomyces cerevisiae
Protein: wild type, mutants with resistance to inhibition by Leu, mutants with resistance to inhibition by CoA
Substrates and products: 2-oxo-3-methylbutanoate + acetyl-CoA + H2O -> 3-hydroxy-4-methyl-3-carboxypentanoate + CoA (product: i.e. alpha-isopropylmalate)
Inhibitors (-): leucine

Hagelstein, P.; Schultz, G. Leucine synthesis in spinach chloroplasts: partial characterization of 2-isopropylmalate synthase (1993), Biol. Chem. Hoppe-Seyler, 374, 1105-1108.
Organisms: Spinacia oleracea
Substrates and products: 2-oxo-3-methylbutanoate + acetyl-CoA + H2O -> 3-hydroxy-4-methyl-3-carboxypentanoate + CoA
Metals and ions: Mg2+ (stimulates, maximal activity at 2 mM); Na+ (stimulates, maximal activity at 1 mM)
Inhibitors (-): leucine
KM: 0.005 mM for acetyl-CoA; 0.075 mM for 2-oxo-3-methylbutanoate
Localisation: chloroplast
Source tissue: leaf
pH optimum: 7-9
pH range: 6-9.5 (pH 6.0: about 50% of maximal activity, pH 9.5: about 80% of maximal activity)

Kohlhaw, G.B. Alpha-isopropylmalate synthase from yeast (1988), Methods Enzymol., 166, 414-423.
Organisms: Saccharomyces cerevisiae
Protein: 3 enzyme forms, 1. alpha-isopropylmalate synthase I, isoenzyme encoded by LEU, subform Ia, MW 68000, which is imported into the mitochondrial matrix, and cytoplasmic synthase Ib, 2. alpha-isopropylmalate synthase II, minor enzyme form
Natural substrates and products: 2-oxo-3-methylbutanoate + acetyl-CoA + H2O -> ? (first enzyme in biosynthesis of L-Leu)
Substrates and products: 2-oxo-3-methylbutanoate + acetyl-CoA + H2O -> 3-hydroxy-4-methyl-3-carboxypentanoate + CoA (product: i.e. alpha-isopropylmalate); 2-oxo-butanoate + acetyl-CoA + H2O -> 2-ethyl-2-hydroxysuccinic acid + CoA; pyruvate + acetyl-CoA + H2O -> 2-hydroxy-2-methylsuccinic acid + CoA
Metals and ions: K+ (enzyme requires the presence of monovalent cations, K+ is most effective); Zinc (enzyme of strain S288C contains 2 gatoms of zinc per subunit)
Inhibitors (-): 2-Oxo-isohexanoate (competitive); 2-oxopentanoate (competitive); CoA (Zn2+-dependent reversible inactivation); leucine (pH: 7.2, complete inhibition, pH: 8.0, 70% inhibition, pH: 8.8, 15% inhibition)
Ki: 0.07 mM for CoA (interacting with the product site); 0.1 mM for leucine (only isoenzyme I activity); 0.2 mM for leucine (pH: 7.2, half-maximal inhibition); 1.2 mM for leucine (only isoenzyme II activity)
KM: 0.2 mM for pyruvate; 0.57 mM for 2-oxobutanoate
Specific activity: 7.1 µmol/min/mg
Localisation: cytoplasm (alpha-isopropylmalate synthase Ib); mitochondrion (alpha-isopropylmalate synthase Ia, MW 68000, is imported into the mitochondrial matrix)
Subunits: x * 68416, isoenzyme I, calculation from nucleotide sequence; dimer (2 * 65000-68000)
Molecular weight: 68416 Da (x * 68416, isoenzyme I, calculation from nucleotide sequence)
pH optimum: 7.2-8.5
pH stability: 7 (activity of enzyme drops off rapidly below pH 7.0); 7.2-8.2 (activity of enzyme drops off rapidly above pH 9.0)